MNXR115222: phosphoglucan, water dikinase

Reaction: 2 H(+) (MNXM1) + AMP (MNXM728294) + 3-O-phospho-[6-O-phospho-alpha-glucan] (MNXM732231) + phosphate (MNXM9) = ATP (MNXM3) + [6-O-phospho-alpha-glucan] (MNXM732337) + H2O (WATER)
Mass and charge balanced.
Compounds:
- H(+) (MNXM1; mnx:PROTON), H, charge 1, SMILES [H+]
- AMP (MNXM728294; chebi:456215), C10H12N5O7P, charge -2, SMILES NC1=NC=NC2=C1N=CN2[C@@H]1O[C@H](COP(=O)([O-])[O-])[C@@H](O)[C@H]1O
- 3-O-phospho-[6-O-phospho-alpha-glucan] (MNXM732231; metacycM:O-phospho-phospho-alpha-glucans), C24H38O27P2*2, charge -4, SMILES [*]O[C@H]1O[C@H](CO)[C@@H](O[C@H]2O[C@H](COP(=O)([O-])[O-])[C@@H](O[C@H]3O[C@H](CO)[C@@H](O[C@H]4O[C@H](CO)[C@@H](O[*])[C@H](O)[C@H]4O)[C@H](O)[C@H]3O)[C@H](OP(=O)([O-])[O-])[C@H]2O)[C@H](O)[C@H]1O
- phosphate (MNXM9; chebi:43474), HO4P, charge -2, SMILES [H]OP(=O)([O-])[O-]
- ATP (MNXM3; chebi:30616), C10H12N5O13P3, charge -4, SMILES NC1=NC=NC2=C1N=CN2[C@@H]1O[C@H](COP(=O)([O-])OP(=O)([O-])OP(=O)([O-])[O-])[C@@H](O)[C@H]1O
- [6-O-phospho-alpha-glucan] (MNXM732337; metacycM:Phospho-alpha-glucans), C24H39O24P*2, charge -2, SMILES [*]O[C@H]1O[C@H](CO)[C@@H](O[C@H]2O[C@H](COP(=O)([O-])[O-])[C@@H](O[C@H]3O[C@H](CO)[C@@H](O[C@H]4O[C@H](CO)[C@@H](O[*])[C@H](O)[C@H]4O)[C@H](O)[C@H]3O)[C@H](O)[C@H]2O)[C@H](O)[C@H]1O
- H2O (WATER; mnx:WATER), H2O, charge 0, SMILES [H]O[H]
EC numbers: 2.7.9.5 (phosphoglucan, water dikinase)

The same reaction in each source database:
- MetaCyc 2.7.9.5-RXN: ATP + [6-O-phospho-alpha-glucan] + H2O => 3-O-phospho-[6-O-phospho-alpha-glucan] + AMP + phosphate + 2 H+
